SOX12 (SRY (sex determining region Y)-box 12)
Signalling relations curated in SPIKE. Organism: Homo sapiens.

- Upstream: MYC activates (+) SOX12 by transcription regulation. MYC putative target genes [Zeller 2006, PMID 17093053]